MNXR178362: RXN0-1130.c

Reaction: ACEF-LIPOATE + ACP = E2P-MONOMER + LIPOYL-ACP
Not balanced or not checked.
Compounds:
- ACEF-LIPOATE (MNXM490956; seedM:cpd28683)
- ACP (MNXM740696; seedM:cpd11493)
- E2P-MONOMER (MNXM511654; seedM:cpd29215)
- LIPOYL-ACP (MNXM732088; seedM:cpd29324)

The same reaction in each source database:
- ModelSEED rxn28545 (RXN0-1130.c): E2P-MONOMER + LIPOYL-ACP = ACP + ACEF-LIPOATE
